Proposed model of TfR1 transcriptional modulation by inflammatory and  anti-inflammatory signals in macrophages
Role of HIF-1 and NF-κB Transcription Factors in the Modulation of  Transferrin Receptor by Inflammatory and Anti-inflammatory  Signals. Lorenza Tacchini, et al. J Biol Chem. 2008 Jul 25;283(30):20674-20686. PMC3258948, F7

Proposed model of TfR1 transcriptional modulation by inflammatory and anti-inflammatory signals in macrophages. The induction of TfR1 expression in LPS-IFNγ-treated macrophage cells is regulated by a signaling pathway that successively involves NF-κB activation, HIF-1 induction, and TfR1 transcription. The order of these events is indicated by the fact that HIF-1 activation is prevented by the NF-κB inhibitor Bay 11-7082, whereas chetomin, which inhibits HIF-1 transcriptional activity, is unable to block NF-κB induction. Adenosine plays a dual role; on the one hand, adenosine receptor activation by the A2A receptor agonist CGS21680 may inhibit NF-κB activation by LPS/IFNγ and the cascade of events described above, thus possibly blunting the iron sequestration response typical of the inflammatory status. On the other hand, it may enhance TfR1 expression by activating HIF-1 directly through an A2A receptor-activated and NF-κB-independent signaling cascade () under situations of hypoxia, etc.

Possible Homo sapiens genes, matched automatically to the figure's text: NFKB1, TFRC, IRF6, SETD2, IFNG
